# PCDH1
Organism: Homo sapiens
Protein name: Protocadherin-1

Receptors in cell-cell communication lists:
- CLCA2 (Calcium-activated chloride channel regulator 2): listed by NicheNet v1; predicted
- DERL1 (Derlin-1): listed by NicheNet v1; predicted
- OR2T6 (Olfactory receptor 2T6): listed by NicheNet v1; predicted
- OR3A2 (Olfactory receptor 3A2): listed by NicheNet v1; predicted
- OR8D2 (Olfactory receptor 8D2): listed by NicheNet v1; predicted
- RYR2 (Ryanodine receptor 2): listed by NicheNet v1; predicted